Pathway figure: miR-305 targets in ISC self -renewal and differentiation
Paper: Coordination of insulin and Notch pathway activities by microRNA miR-305 mediates adaptive homeostasis in the intestinal stem cells of the Drosophila gut. David Foronda, et al. Genes Dev. 2014 Nov 1;28(21):2421-2431. PMC4215186, F1
Candidate Drosophila melanogaster genes, from OCR of the figure and alias matching: ee, ec, mir-305, InR, eb

Caption: miR-305 targets in ISC self -renewal and differentiation. (A) Schematic representation of the intestinal epithelium. EB, EC, and EE cells. (B) Predicted miR-305 targets in signaling pathways involved in ISC self-renewal and differentiation.
